hspa5 (ZFIN:ZDB-GENE-031001-11)
Organism: Danio rerio
Type: Gene Ontology causal activity model

Annotated activities:
- hspa5 acts causally upstream of or within response to hypoxia [direct assay: PMID 25814654]
- hspa5 acts causally upstream of or within response to yeast [direct assay: PMID 23947337]
Other statements:
- hspa5 (located in extracellular region) [direct assay: PMID 11748832]